Pathway figure: Key signaling pathways involved in the therapeutic mechanism of andrographolide (AD) in diabetic nephropathy (DN)
Paper: Andrographolide as a Multi-Target Therapeutic Agent in Diabetic Nephropathy: Insights into STAT3/PI3K/Akt Pathway Modulation. Yuan Yin, et al. Biomol Ther (Seoul). 2025 May 1;33(3). PMC12059369, F5
Possible Homo sapiens genes, matched automatically to the figure's text: AGT, NPB, STAT3, SELE, ICAM1, MMP2, VCAM1, AKT1, TNF, TF, EGR1, GER, BAD, APP, MYD88, NDUFA13, ATF2, BAS, REST

Caption: Key signaling pathways involved in the therapeutic mechanism of andrographolide (AD) in diabetic nephropathy (DN). (A) AGE-RAGE signaling pathway in diabetic complications. Highlighted in red are core targets, including PI3K, STAT3, AKT1, and CASP3, which play pivotal roles in inflammation, oxidative stress, apoptosis, and vascular remodeling. (B) PI3K-AKT and related pathways involved in cellular processes. Core targets, marked in red (e.g., PI3K, AKT1, JUN), underscore their involvement in mitochondrial survival, cell proliferation, apoptosis, and immune responses
